(R)-4-Phosphopantoate
KEGG compound C18911

Properties:
Formula: C6H13O7P
Exact mass: 228.0399
Mol weight: 228.14

Reactions:
ATP + (R)-Pantoate <=> ADP + (R)-4-Phosphopantoate (R09378, EC 2.7.1.169)
ATP + (R)-4-Phosphopantoate + beta-Alanine <=> AMP + Diphosphate + D-4'-Phosphopantothenate (R09379, EC 6.3.2.36)

Pathways:
Pantothenate and CoA biosynthesis (map00770)
Metabolic pathways (map01100)
Biosynthesis of cofactors (map01240)

Modules:
Coenzyme A biosynthesis, archaea, 2-oxoisovalerate => 4-phosphopantoate => CoA (M00914)

Cross-references:
PubChem: 124489583
ChEBI: 61291
PDB-CCD: 2JD[PDBj]
